DGCR8-NCL complex

Organism: Homo sapiens

Subunits:
Microprocessor complex subunit DGCR8 (DGCR8, UniProt Q8WYQ5). Component of the microprocessor complex that acts as a RNA- and heme-binding protein that is involved in the initial step of microRNA (miRNA) biogenesis. Component of the microprocessor complex that is required to process primary miRNA transcripts (pri-miRNAs) to release precursor miRNA (pre-miRNA) in the nucleus. Within the microprocessor complex, DGCR8 function as a molecular anchor necessary for the recognition of pri-miRNA at dsRNA-ssRNA junction and directs DROSHA to cleave 11 bp away form the junction to release hairpin-shaped pre-miRNAs that are subsequently cut by the cytoplasmic DICER to generate mature miRNAs. The heme-bound DGCR8 dimer binds pri-miRNAs as a cooperative trimer (of dimers) and is active in triggering pri-miRNA cleavage, whereas the heme-free DGCR8 monomer binds pri-miRNAs as a dimer and is much less active. Both double-stranded and single-stranded regions of a pri-miRNA are required for its binding. Involved in the silencing of embryonic stem cells self-renewal.
Nucleolin (NCL, UniProt P19338). Nucleolin is the major nucleolar protein of growing eukaryotic cells. It is found associated with intranucleolar chromatin and pre-ribosomal particles. It induces chromatin decondensation by binding to histone H1. It is thought to play a role in pre-rRNA transcription and ribosome assembly. May play a role in the process of transcriptional elongation. Binds RNA oligonucleotides with 5'-UUAGGG-3' repeats more tightly than the telomeric single-stranded DNA 5'-TTAGGG-3' repeats.